Escherichia coli serotype O:15 O antigen biosynthesis (MetaCyc pathway; reactions matched in BKMS-react)

- UDP-N-acetylglucosamine-undecaprenyl-phosphate N-acetylglucosaminephosphotransferase (EC 2.7.8.33) [Escherichia coli K-12 wecA; Bacillus subtilis subsp. subtilis str. 168 tagO]: UDP-N-acetyl-alpha-D-glucosamine + ditrans,octacis-undecaprenyl phosphate = UMP + N-acetyl-alpha-D-glucosaminyl-diphospho-ditrans,octacis-undecaprenol
   note: natural substrates
   ids: KEGG R08856; MetaCyc GLCNACPTRANS-RXN; BRENDA BR49478
-  (EC 2.4.1): UDP-N-acetyl-beta-L-fucosamine + alpha-D-GlcNAc-PP-Und = alpha-L-FucNAc-(1rarr3)-alpha-D-GlcNAc-PP-Und + UDP + H+
   note: natural substrates
   ids: MetaCyc RXN-22070
-  (EC 2.4.1): UDP-alpha-D-galactose + alpha-L-FucNAc-(1rarr3)-alpha-D-GlcNAc-PP-Und = beta-D-Gal-(1rarr3)-alpha-L-FucNAc-(1rarr3)-alpha-D-GlcNAc-PP-undecaprenol + UDP + H+
   note: natural substrates
   ids: MetaCyc RXN-22071
-  (EC 2.4.99): beta-D-Gal-(1rarr3)-alpha-L-FucNAc-(1rarr3)-alpha-D-GlcNAc-PP-undecaprenol = Escherichia coli serotype O:15 O antigen + di-trans,octa-cis-undecaprenyl diphosphate + H+
   note: natural substrates, protein
   ids: MetaCyc RXN-22072
- no enzyme assigned: beta-D-Gal-(1rarr3)-alpha-L-FucNAc-(1rarr3)-alpha-D-GlcNAc-PP-undecaprenol + H+ = beta-D-Gal-(1rarr3)-alpha-L-FucNAc-(1rarr3)-alpha-D-GlcNAc-PP-undecaprenol + H+
   note: natural substrates
   ids: MetaCyc TRANS-RXN-442
Gene names in square brackets are Swiss-Prot proteins with that EC number.